diosbulbin B
Rattus norvegicus, Comparative Toxicogenomics Database, MeSH C569454

Effects on cell and tissue processes:
- diosbulbin B results in increased positive regulation of cell death, in Hepatocytes, Cells, Cultured (PMID 27836570)
- Ketoconazole inhibits the reaction [diosbulbin B results in increased positive regulation of cell death], in Hepatocytes, Cells, Cultured (PMID 27836570)
